L-leucine biosynthesis in Mycobacterium sp. (strain KMS)

Class: Amino-acid biosynthesis

Sub-pathway: L-leucine from 3-methyl-2-oxobutanoate
Step 2 of 4: 3-isopropylmalate dehydratase large subunit, gene leuC (Mkms_1967), UniProt A1UEA8, EC 4.2.1.33
  (2R,3S)-3-isopropylmalate = (2S)-2-isopropylmalate [RHEA:32287]
  Cofactors: [4Fe-4S] cluster
  Evidence for the pathway: by sequence model
Step 2 of 4: 3-isopropylmalate dehydratase small subunit, gene leuD (Mkms_1968), UniProt A1UEA9, EC 4.2.1.33
  (2R,3S)-3-isopropylmalate = (2S)-2-isopropylmalate [RHEA:32287]
  Evidence for the pathway: by sequence model
Step 3 of 4: 3-isopropylmalate dehydrogenase, gene leuB (Mkms_1957), UniProt A1UE98, EC 1.1.1.85
  (2R,3S)-3-isopropylmalate + NAD(+) = 4-methyl-2-oxopentanoate + CO2 + NADH [RHEA:32271]
  Cofactors: Mg(2+), Mn(2+)
  Location: Cytoplasm
  Function: Catalyzes the oxidation of 3-carboxy-2-hydroxy-4-methylpentanoate (3-isopropylmalate) to 3-carboxy-4-methyl-2-oxopentanoate. The product decarboxylates to 4-methyl-2 oxopentanoate.
  Evidence for the pathway: by sequence model
